Pathway figure: Targeting EPO and EPO RECEPTOR PATHWAYS in Anemia and Dysregulated Erythropoiesis
Paper: Targeting EPO and EPO RECEPTOR PATHWAYS in Anemia and Dysregulated Erythropoiesis. Nicole Rainville, et al. Expert Opin Ther Targets. ;20(3):287-301. PMC4829957, F3
Possible Homo sapiens genes, matched automatically to the figure's text: EPO, EPOR, ERFE, PTPN6, PTPN11, JAK2, PTPN18

Caption: (A) One response pathway intrinsic to erythroblasts, and downstream from the EPOR, involves EPO/EPOR/JAK2/Stat5 transcriptional induction of Erythroferrone (ERFE), a C1q-TNF cytokine. As secreted from erythroblasts, ERFE inhibits hepcidin and thereby enhances Ferroportin efflux of systemic iron. ERFE therefore may assist iron deficient anemias, and/or ERFE inhibition may lessen iron overload as associated, for example, with thalassemia. (B) Via studies of an Spi2A Serpin (as an additional novel EPO/EPOR/JAK2/Stat5 target gene) erythroblast lysosomal membrane permeability has been shown to become compromised during stress erythropoiesis, especially in oxidative and elevated ROS contexts. Small molecule inhibitors of leached lysosomal executioner cathepsins B (and L) therefore represent rational new targets as anti-anemia agents and erythroblast cytoprotectants during such stress erythropoiesis (e.g., sickle cell anemia, thalassemia). (C) Among protein tyrosine phosphatases engaged in erythroid precursors via the EPOR, PTPN6 as a negative effector is a potential target in anti-anemia contexts. As a positive effector, PTPN18 might be considered as a new target in a context of lessening EPOR/JAK2 activation or effects for polycythemia and/or myeloproliferative disease.
